# Marimastat (USAN/INN)
KEGG drug D03795

## Properties
Formula: C15H29N3O5
Exact mass: 331.2107
Mol weight: 331.41

## Efficacy
Antineoplastic, Matrix metalloproteinase inhibitor

## Targets
MMP1
MMP2
MMP9
MMP7
MMP3
MMP12

## Pathways of the targets
Endocrine resistance (hsa01522)
TNF signaling pathway (hsa04668)
Leukocyte transendothelial migration (hsa04670)

## Classification
Target-based classification of drugs > Peptidases and inhibitors > Metallo peptidases > Family M10 > MMP1
Target-based classification of drugs > Peptidases and inhibitors > Metallo peptidases > Family M10 > MMP2
Target-based classification of drugs > Peptidases and inhibitors > Metallo peptidases > Family M10 > MMP3
Target-based classification of drugs > Peptidases and inhibitors > Metallo peptidases > Family M10 > MMP7
Target-based classification of drugs > Peptidases and inhibitors > Metallo peptidases > Family M10 > MMP9
Target-based classification of drugs > Peptidases and inhibitors > Metallo peptidases > Family M10 > MMP12

## Cross-references
CAS: 154039-60-8
PubChem: 17397883
ChEBI: 50662
PDB-CCD: 097[PDBj]
LigandBox: D03795
J-GLOBAL: J930.059G
